Category: scar
Organism: Homo sapiens
Source: Surfaceome, functional category of intercellular communication
Parent category: receptor

Members (46):
ASGR1, ASGR2, CD248, CD302, CD36, CD68, CD69, CLEC12A, CLEC12B, CLEC17A, CLEC1A, CLEC1B, CLEC2D, CLEC4G, CLEC4M, CLEC5A, CLEC7A, CLEC9A, CXCL16, DGCR2, KLRB1, KLRC1, KLRC2, KLRC3, KLRF1, KLRG1, KLRK1, LAMP1, LAMP2, LAMP3, LAYN, LY75, MEGF10, MEGF11, MRC1, MRC2, MSR1, OLR1, PEAR1, PLA2R1, SCARB1, SCARB2, SCARF1, SCARF2, STAB1, STAB2